Pathway figure: Scheme of insulin/insulin-like growth factors signaling pathway in Drosophila
Paper: The transcription factor dfoxo controls the expression of insulin pathway genes and lipids content under heat stress in Drosophila melanogaster. M.A. Eremina, et al. Vavilovskii Zhurnal Genet Selektsii. 2021 Sep;25(5):465-471. PMC8458745, F1
Candidate Homo sapiens genes, from OCR of the figure and alias matching: PIK3CA, PIK3CB, PIK3CD, PIK3CG, PIK3R3, PIK3R4, PIK3R5, PIK3R6, PIK3R1, PIK3R2, AKT1, PTK2B, TLE7

Caption: DILPs are Drosophila insulin-like growth peptides, dInR – Drosophila insulinlike receptor, CHICO – homologue of mammalian insulin receptor substrate, PI3K – phosphoinositide 3 kinase, dPDK1 – Drosophila phosphoinositidedependent kinase-1, dAkt/PKB – a homolog of mammalian protein kinase B, dFOXO – Drosophila forkhead box O transcription factor.
